Biosynthesis of (2-nitroethyl)benzene and (Z)- and (E)-(2-nitroethenyl)benzenes from (Z)- and (E)-phenylacetaldoximes and phenylacetonitrile; defense allomone of Eutrichodesmus elegans and Eutrichodesmus armatus (Polydesmida: Haplodesmidae)
Biosynthesis of (2-nitroethyl)benzene and (Z)- and (E)-(2-nitroethenyl)benzenes from (Z)- and (E)-phenylacetaldoximes and phenylacetonitrile; defense allomone of Eutrichodesmus elegans and Eutrichodesmus armatus (Polydesmida: Haplodesmidae). Yasumasa Kuwahara, et al. J Pestic Sci. 2018 Nov 20;43(4):240-247. PMC6240769, F4
